Hippo signaling pathway
Hippo signaling pathway and respiratory diseases. Weifeng Tang, et al. Cell Death Discov. 2022;8:213. PMC9021242, F1

The hippo pathway is mainly composed of MST1/2, LATS1/2, SAV1, MOB1, YAP or TAZ, and TEAD. When the hippo pathway is unactivated, unphosphorylated YAP enters the nucleus and binds to TEAD, thus inducing transcription of target genes. When the hippo pathway is activated, TAOK phosphorylates MST1/2. Phosphorylated MST1/2 binds to SAV1 to form the MST1/2-SAV1 complex. With the assistance of activated MOB1, the MST1/2-SAV1 complex induces phosphorylation of the LATS1/2. Phosphorylated LATS1/2 activates YAP, resulting in YAP being captured by 14-3-3 proteins in the cytoplasm or being degraded by SCFβ-TRCP E3 ubiquitin ligase mediated ubiquitin-proteasome pathway. Note: TAOK, thousand-and-one amino-acid kinase; MAP4K1-7 mitogen-activated protein kinase kinase kinase kinases 1–7, MST1/2 mammalian STE20-like kinase 1/2, SAV1 sav family containing protein 1, LATS1/2 large tumor suppressor 1/2, MOB1 MOB kinase Activator 1, TEA TEA domain family, VGLL4 vestigial-like family member 4.

Automatic matches of the figure's words to Homo sapiens gene names (unchecked): MST1, SAV1, LATS2, LATS1, VGLL4, MYC
